Pathway figure: Wnt/Beta-catenin pathway in arrhythmogenic cardiomyopathy
Paper: Wnt/β-catenin pathway in arrhythmogenic cardiomyopathy. Alessandra Lorenzon, et al. Oncotarget. 2017 Sep 1;8(36):60640-60655. PMC5601168, F2
Candidate Homo sapiens genes, from OCR of the figure and alias matching: PKP2, DSP, CTNNB1, NF2, CAT, GSK3B, CCND1

Caption: AC gene mutations involve area composita and desmosome proteins (asterisks) and lead to abnormalities in intercalated disc (ID) consisting of cell adhesion defects, gap junction and ion channel remodelling. (A) Mutations in ID proteins can result also in the perturbation of the Wnt/β-catenin signaling. (B) Wnt/β-catenin signaling is suppressed in concomitance with the activation of Hippo pathway []. The impaired localization of phosphorylated protein kinase C-α to the perturbed IDs is associated with activation of neurofibromin 2 (NF2) and results in cascade phosphorylation leading to increased phospho-Yes-associated protein (pYAP) and its retention in the cytoplasm. pYAP interacts with β-catenin (β-cat), which is not able to translocate into the nucleus and, as a consequence, the expression of the effectors of both Hippo and canonical Wnt pathways (TEAD and Tcf/Lef, respectively) is suppressed and adipogenesis is enhanced (B1). Other experimental data reveal that loss of plakoglobin leads to the activation of AKT and the subsequent inhibition of glycogen synthase kinase 3β (GSK3β) resulting in the stabilization of β-cat and its translocation in the nucleus. Here, β-cat interacts with Tcf/Lef causing the increase of the expression of c-myc, c-fos, and cyclin D1, as well as cardiac hypertrophy [] (B2). The disruption of junction integrity can result in increased presence of β-catenin at IDs without the involvement of Wnt/β-catenin signaling. However, increased expression of transforming growth factor β-1 (TGFβ1), phospho-SMAD2 (pSMAD2), and Pai1 is consistent with the activation of TGFβ pathway responsible for the progressive fibrosis in AC hearts [] (B3) (DSC2, desmocollin-2; DSG2, desmoglein-2; DSP, desmoplakin; PKP2, plakophilin-2; DES, desmin; N-cad, N-cadherin; αT-cat, αT-catenin; αE-cat, αE-catenin; Tcf/Lef, T cell factor/lymphoid enhancer-binding factor; TEAD, SV40 transcriptional enhancer factor domain).
